EC 1.1.1.317: perakine reductase (BRENDA)
Reaction: raucaffrinoline + NADP+ = perakine + NADPH + H+
Class: Oxidoreductases > Acting on the CH-OH group of donors > With NAD+ or NADP+ as acceptor
Synonyms: AKR13D1
MetaCyc pathways: ajmaline and sarpagine biosynthesis

Protein:
- PR (Q3L181); Rauvolfia serpentina [Rosenthal 2006, Sun 2008, Sun 2012, Cai 2019]

Natural substrates and products:
- perakine + NADPH + H+ -> raucaffrinoline + NADP+; Rauvolfia serpentina [Sun 2012, Cai 2019]
- perakine + NADPH + H+ -> raucaffrinoline + NADP+ (the biosynthesis of raucaffrinoline from perakine is a side route of the ajmaline biosynthesis pathway (monoterpenoid indole alkaloid)); Rauvolfia serpentina [Sun 2008]

Substrates and products:
- enantioselective 1,2-reduction of alpha,beta-unsaturated ketones and aryl ketones by perakine reductase. Perakine reductase catalyzes asymmetric reduction of enones and aromatic ketones, leading to alpha-allylic alcohols and alpha-aromatic alcohols. It is NADPH-dependent. Among the evaluated substances, 4'-nitroacetophenone is found to be the best ketone substrate, with yield and enantiomeric excess values exceeding 99%. Exclusive enantioselectivity of enzyme perakine reductase (PR); Rauvolfia serpentina [Cai 2019]
- probable dual functionality of perakine reductase, which may not only include alkaloid biosynthesis but may also include function in phenylpropanoid metabolism, generating cinnamic alcohols; Rauvolfia serpentina [Rosenthal 2006]
- the enzyme also catalyses the reduction of coniferyl aldehyde, sinapyl aldehyde, 4-coumaryl aldehyde, 3-(3,4,5-trimethoxyphenyl)propenal; Rauvolfia serpentina [Sun 2008]
- 4-nitroacetophenone + NADPH + H+ -> 4-nitrobenzylalcohol + NADP+; Rauvolfia serpentina [Cai 2019]
- 4-nitrobenzaldehyde + NADPH + H+ -> 4-nitrobenzoate + NADP+; Rauvolfia serpentina [Sun 2008, Cai 2019]
- perakine + NADPH + H+ -> raucaffrinoline + NADP+ (NADPH can not be replaced by NADH. In presence of the oxidized cofactor NADP+ the reverse reaction of the reductase is low, with less than 0.5% relative activity of the forward reaction); Rauvolfia serpentina [Sun 2008]

Cofactors:
- NADPH; Rauvolfia serpentina [Cai 2019]
- NADPH (can not be replaced by NADH); Rauvolfia serpentina [Sun 2008]
- NADPH (dependent on, binding mode and structure, conformational changes caused by the cofactor binding, overview); Rauvolfia serpentina [Sun 2012]

KM:
- 0.28 mM for 4-nitrobenzaldehyde (pH 8.5, 37°C); Rauvolfia serpentina [Sun 2008]
- 0.83 mM for perakine (pH 8.5, 37°C); Rauvolfia serpentina [Sun 2008]
- 3.22 mM for 4-Nitroacetophenone (recombinant enzyme, pH and temperature not specified in the publication); Rauvolfia serpentina [Cai 2019]

kcat:
- 0.014 s-1 for perakine (pH 8.5, 37°C); Rauvolfia serpentina [Sun 2008]
- 8.26 s-1 for 4-nitrobenzaldehyde (pH 8.5, 37°C); Rauvolfia serpentina [Sun 2008]

kcat/KM:
- 0.016 mM-1 s-1 for perakine (pH 8.5, 37°C); Rauvolfia serpentina [Sun 2008]
- 0.08 mM-1 s-1 for 4-Nitroacetophenone (recombinant enzyme, pH and temperature not specified in the publication); Rauvolfia serpentina [Cai 2019]
- 29.5 mM-1 s-1 for 4-nitrobenzaldehyde (pH 8.5, 37°C); Rauvolfia serpentina [Sun 2008]
- 29.5 mM-1 s-1 for 4-nitrobenzaldehyde (recombinant enzyme, pH and temperature not specified in the publication); Rauvolfia serpentina [Cai 2019]

Function:
- molecular modeling of the reaction mechansim. In the model, the oxygen atom of the product's hydroxy group approaches the carboxamide group of NADPH, located within a hydrogen-bond distance of the gamma-N of the imidazole ring of His126. Substrate binding analysis: the large pocket is formed by the surface of residues Ile56, Ile87, Ile 90, His126, and Arg127, the three clustered Ile residues contributing to the hydrophobic property of the pocket may facilitate substrate binding, the small pocket comprises the surface of the Met21, Tyr57, and Lys84 residues, together with the nicotinamide riboside component of NADPH; Rauvolfia serpentina [Cai 2019]
- the active site is formed by the catalytic tetrad Asp52, Tyr57, Lys84, and His126 at the center of the (alpha/beta)8-barrel structure. Upon NADPH binding, dramatic conformational changes and movements are observed: two additional beta-strands in the C terminus become ordered to form one alpha-helix, and a movement of up to 24 A occurs. This conformational change creates a large space that allows the binding of substrates of variable size for PR and enhances the enzyme activity; Rauvolfia serpentina [Sun 2012]
- evolution (the enzyme belongs to the AKR13D subfamily of the aldo-keto reductases, evolutionary relationship of AKR13D from Rauvolfia serpentina to annotated AKR families and subfamilies); Rauvolfia serpentina [Sun 2012]
- evolution (the enzyme is a member of aldo-ketone reductase (AKR) 13D family); Rauvolfia serpentina [Cai 2019]
- physiological function (perakine reductase catalyzes the NADPH-dependent reduction of the aldehyde perakine to yield the alcohol raucaffrinoline in the biosynthetic pathway of ajmaline in Rauvolfia, a key step in indole alkaloid biosynthesis); Rauvolfia serpentina [Sun 2012]

Variants:
- methylation of wild-type and mutant enzymes for improvement of the crystallization process; Rauvolfia serpentina [Sun 2012]
- site-directed mutagenesis of each of the functional residues of catalytic tetrad Asp52, Tyr57, Lys84, His126 to an alanine residue results in more than 97.8% loss of enzyme activity; Rauvolfia serpentina [Sun 2008]
- A213W (site-directed mutagenesis, cofactor-bound structure analysis); Rauvolfia serpentina [Sun 2012]
- D52A (inactive mutant enzyme); Rauvolfia serpentina [Sun 2008]
- H126A (inactive mutant enzyme); Rauvolfia serpentina [Sun 2008]
- K84A (inactive mutant enzyme); Rauvolfia serpentina [Sun 2008]
- Y57A (inactive mutant enzyme); Rauvolfia serpentina [Sun 2008]

Subunits:
- three-dimensional structure modeling of wild-type and mutant apo methylated enzymes with (alpha/beta)8-barrels with eight parallel beta-strands and eight alpha-helices typical for AKR superfamily members, overview; Rauvolfia serpentina [Sun 2012]
- x * 37159, calculated from sequence; Rauvolfia serpentina [Sun 2008]
- x * 38000, SDS-PAGE; Rauvolfia serpentina [Sun 2008]

Molecular weight:
- 37159 Da (x * 37159, calculated from sequence); Rauvolfia serpentina [Sun 2008]
- 38000 Da (x * 38000, SDS-PAGE); Rauvolfia serpentina [Sun 2008]

pH optimum:
- 7; Rauvolfia serpentina [Sun 2008]
- 7 (assay at); Rauvolfia serpentina [Sun 2012]
- 8.5 (assay at); Rauvolfia serpentina [Sun 2008]

pH range:
- 6.5-8.5 (half-maximal activity); Rauvolfia serpentina [Sun 2008]

Temperature optimum:
- 30 °C (assay at); Rauvolfia serpentina [Sun 2012]
- 37 °C (assay at); Rauvolfia serpentina [Sun 2008]
- 50 °C; Rauvolfia serpentina [Sun 2008]

pI:
- 5.9 (calculated from sequence); Rauvolfia serpentina [Sun 2008]

Crystal structure:
- crystals of the purified and methylated enzyme are obtained by the hanging-drop vapour diffusion technique at 20°C with 100 mM sodium citrate pH 5.6 and 27% PEG 4000 as precipitant. Crystals belong to space group C2221 and diffract to 2.0 A, with unit-cell parameters a = 58.9, b = 93.0, c = 143.4 A; Rauvolfia serpentina [Rosenthal 2006]
- purified recombinant methylated His6-tagged enzyme wild-type and mutant A213W, hanging drop vapor diffusion method, mixing of 0.002 ml of 5.5 mg/ml protein in 10 mM Tris-HCl buffer, pH 7.0, 1 mM DTT, 10 mM EDTA, with 0002 ml reservoir solution containing 25% v/v PEG 4000, 0.1 mM sodium citrate, pH 5.6, equilibration against 1 ml of reservoir solution at 20°C for 7 days, X-ray diffraction structure determination and analysis at 2.31 A and 1.77 A resolution, respectively; Rauvolfia serpentina [Sun 2012]

Cloning:
- expression as N-terminal His6-tagged enzyme in Escherichia coli strain M15; Rauvolfia serpentina [Sun 2012]
- functionally expressed in Escherichia coli as the N-terminal His6-tagged protein; Rauvolfia serpentina [Sun 2008]
- gene PR, functional recombinant expression of His-tagged enzyme in Escherichia coli; Rauvolfia serpentina [Cai 2019]
- heterologous expression of a triple mutant (K98A/K242A/K294A) of perakine reductase in Escherichia coli; Rauvolfia serpentina [Rosenthal 2006]

Purification:
- recombinant His-tagged enzyme from Escherichia coli by nickel affinity chromatography; Rauvolfia serpentina [Cai 2019]

Names used:
- AKR13D1; Rauvolfia serpentina [Sun 2012]

References:
[Rosenthal 2006] Rosenthal, C.; Mueller, U.; Panjikar, S.; Sun, L.; Ruppert, M.; Zhao, Y.; Stöckigt, J. Expression, purification, crystallization and preliminary X-ray analysis of perakine reductase, a new member of the aldo-keto reductase enzyme superfamily from higher plants (2006), Acta Crystallogr. Sect. F, 62, 1286-1289.
[Sun 2008] Sun, L.; Ruppert, M.; Sheludko, Y.; Warzecha, H.; Zhao, Y.; Stöckigt, J. Purification, cloning, functional expression and characterization of perakine reductase: the first example from the AKR enzyme family, extending the alkaloidal network of the plant Rauvolfia (2008), Plant Mol. Biol., 67, 455-467.
[Sun 2012] Sun, L.; Chen, Y.; Rajendran, C.; Mueller, U.; Panjikar, S.; Wang, M.; Mindnich, R.; Rosenthal, C.; Penning, T.M.; Stoeckigt, J. Crystal structure of perakine reductase, founding member of a novel aldo-keto reductase (AKR) subfamily that undergoes unique conformational changes during NADPH binding (2012), J. Biol. Chem., 287, 11213-11221.
[Cai 2019] Cai, S.; Shao, N.; Chen, Y.; Li, A.; Pan, J.; Zhu, H.; Zou, H.; Zeng, S.; Sun, L.; Zhao, J. Enantioselective reduction of alpha,beta-unsaturated ketones and aryl ketones by perakine reductase (2019), Org. Lett., 21, 4411-4414 .